# PLSCR4
Organism: Homo sapiens
Protein name: Phospholipid scramblase 4

Ligands in cell-cell communication lists:
EFEMP2 (EGF-containing fibulin-like extracellular matrix protein 2): listed by CellTalkDB, Cellinker (via LIANA), EMBRACE (via LIANA), LIANA consensus, LRdb, NicheNet v2, OmniPath ligrecextra, Ramilowski 2015, iTALK; literature supported; PMID 16189514, 16713569
SLPI (Antileukoproteinase): listed by Baccin 2019 (via LIANA), CellTalkDB, ConnectomeDB2025, ICELLNET v2, LIANA consensus, NicheNet v2, connectomeDB2020; secreted ligand; PMID 19333378
KRTAP4-12 (Keratin-associated protein 4-12): listed by Cellinker (via LIANA), LRdb, OmniPath ligrecextra, Ramilowski 2015, iTALK; literature supported; PMID 16189514, 16713569
C1orf112: listed by LRdb, Ramilowski 2015, iTALK; putative
C1orf194: listed by LRdb, Ramilowski 2015, iTALK; putative
CFAP276 (Cilia- and flagella-associated protein 276): listed by OmniPath ligrecextra
FIRRM (FIGNL1-interacting regulator of recombination and mitosis): listed by OmniPath ligrecextra